Ethidium
Homo sapiens, Comparative Toxicogenomics Database, MeSH D004996

Ethidium results in decreased expression of mRNA:
- MT-CO2, MT-CYB, MT-ND1, MT-ND4 (PMID 22712077)

Ethidium results in increased expression of mRNA:
- NRF1, TFAM (PMID 22712077)

Ethidium results in increased mutagenesis of protein:
- CD59 (PMID 17045307)

Ethidium results in decreased expression of protein:
- MT-CO1 (PMID 18823003)

Ethidium affects the activity of protein:
- TP53 (PMID 35435491)

Interactions in context:
- Ethidium inhibits the reaction [Estradiol results in increased expression of BCL2 mRNA] (PMID 15897899)
- Ethidium inhibits the reaction [Estradiol results in increased expression of CCND1 mRNA] (PMID 15897899)
- Ethidium inhibits the reaction [Estradiol results in increased expression of CCNE1 mRNA] (PMID 15897899)
- Ethidium inhibits the reaction [Estradiol results in increased expression of CCNE2 mRNA] (PMID 15897899)
- P2RX7 gene polymorphism results in decreased transport of Ethidium (PMID 16263709)
- P2RX7 protein results in increased transport of Ethidium (PMID 16263709)
- 1-Methyl-4-phenylpyridinium inhibits the reaction [SLC22A1 protein results in increased uptake of Ethidium] (PMID 19357179)
- Cimetidine inhibits the reaction [SLC22A1 protein results in increased uptake of Ethidium] (PMID 19357179)
- Quinine inhibits the reaction [SLC22A1 protein results in increased uptake of Ethidium] (PMID 19357179)
- SLC22A1 protein results in increased uptake of Ethidium (PMID 19357179)
- Tetraethylammonium inhibits the reaction [SLC22A1 protein results in increased uptake of Ethidium] (PMID 19357179)
- 1-Methyl-4-phenylpyridinium inhibits the reaction [SLC22A2 protein results in increased uptake of Ethidium] (PMID 19357179)
- Cimetidine inhibits the reaction [SLC22A2 protein results in increased uptake of Ethidium] (PMID 19357179)
- Ethidium inhibits the reaction [SLC22A2 protein results in increased uptake of 1-Methyl-4-phenylpyridinium] (PMID 19357179)
- Quinine inhibits the reaction [SLC22A2 protein results in increased uptake of Ethidium] (PMID 19357179)
- SLC22A2 protein results in increased uptake of Ethidium (PMID 19357179)
- Tetraethylammonium inhibits the reaction [SLC22A2 protein results in increased uptake of Ethidium] (PMID 19357179)
- 1-Methyl-4-phenylpyridinium inhibits the reaction [SLC22A3 protein results in increased uptake of Ethidium] (PMID 19357179)
- Cimetidine inhibits the reaction [SLC22A3 protein results in increased uptake of Ethidium] (PMID 19357179)
- Quinine inhibits the reaction [SLC22A3 protein results in increased uptake of Ethidium] (PMID 19357179)
- SLC22A3 protein results in increased uptake of Ethidium (PMID 19357179)
- Tetraethylammonium inhibits the reaction [SLC22A3 protein results in increased uptake of Ethidium] (PMID 19357179)

Effects on cell and tissue processes:
- [Pyruvic Acid co-treated with Uridine co-treated with Ethidium] results in decreased cellular respiration, in U937 Cells (PMID 37659621)
- [Ethidium co-treated with Uridine] inhibits the reaction [Particulate Matter results in increased cellular response to DNA damage stimulus], in Caco-2 Cells (PMID 21658250)
- [[[Ethidium results in increased negative regulation of mitochondrial DNA replication] which results in increased negative regulation of oxidative phosphorylation] which results in decreased chemical synthesis of Reactive Oxygen Species] inhibits the reaction [sodium arsenite results in increased DNA catabolic process, endonucleolytic], in U937 Cells (PMID 28703385)
- [Ethidium co-treated with Uridine] results in decreased mitochondrial DNA replication, in Caco-2 Cells, Mitochondria (PMID 21658250)
- Ethidium results in decreased mitochondrial DNA replication, in Endothelial Cells, Cell Line, Mitochondria (PMID 31953210)
- Ethidium results in decreased mitochondrial gene expression, in HeLa Cells (PMID 16951738)
- [Ethidium co-treated with Uridine] results in decreased mitochondrion, in Caco-2 Cells, Mitochondria (PMID 21658250)
- Ethidium results in increased negative regulation of mitochondrial DNA replication, in U937 Cells (PMID 28703385)
- [Ethidium results in increased negative regulation of mitochondrial DNA replication] which results in increased negative regulation of oxidative phosphorylation, in U937 Cells (PMID 28703385)
- [[Ethidium results in increased negative regulation of mitochondrial DNA replication] which results in increased negative regulation of oxidative phosphorylation] which results in decreased chemical synthesis of Reactive Oxygen Species, in U937 Cells (PMID 28703385)
- [[[Ethidium results in increased negative regulation of mitochondrial DNA replication] which results in increased negative regulation of oxidative phosphorylation] which results in decreased chemical synthesis of Reactive Oxygen Species] inhibits the reaction [sodium arsenite results in increased positive regulation of mitochondrial membrane permeability], in U937 Cells (PMID 28703385)
- [[[Ethidium results in increased negative regulation of mitochondrial DNA replication] which results in increased negative regulation of oxidative phosphorylation] which results in decreased chemical synthesis of Reactive Oxygen Species] inhibits the reaction [sodium arsenite results in increased positive regulation of reactive oxygen species biosynthetic process], in U937 Cells (PMID 28703385)
- [[[Ethidium results in increased negative regulation of mitochondrial DNA replication] which results in increased negative regulation of oxidative phosphorylation] which results in decreased chemical synthesis of Reactive Oxygen Species] inhibits the reaction [sodium arsenite results in increased positive regulation of release of cytochrome c from mitochondria], in U937 Cells (PMID 28703385)
- [Ethidium co-treated with Uridine] inhibits the reaction [[Particulate Matter affects reactive oxygen species metabolic process] which results in increased abundance of Reactive Oxygen Species], in Caco-2 Cells, Mitochondria (PMID 21658250)
- Ethidium promotes the reaction [[benzo(a)pyrene-1,6-quinone affects reactive oxygen species metabolic process] which results in increased abundance of Hydrogen Peroxide], in Endothelial Cells, Cell Line (PMID 31953210)
- [Pyruvic Acid co-treated with Uridine co-treated with Ethidium] inhibits the reaction [[arsenite affects reactive oxygen species metabolic process] which results in increased abundance of Superoxides], in U937 Cells, Mitochondria (PMID 37659621)
- [Pyruvic Acid co-treated with Uridine co-treated with Ethidium] inhibits the reaction [Rotenone inhibits the reaction [[arsenite affects reactive oxygen species metabolic process] which results in increased abundance of Reactive Oxygen Species]], in U937 Cells (PMID 37659621)
